Organism: Xylella fastidiosa (strain Temecula1 / ATCC 700964)

Sub-pathway: L-tryptophan from chorismate
Step 2 of 5: Anthranilate phosphoribosyltransferase, gene trpD (PD_0172), UniProt Q87EX3, EC 2.4.2.18
  N-(5-phospho-beta-D-ribosyl)anthranilate + diphosphate = 5-phospho-alpha-D-ribose 1-diphosphate + anthranilate [RHEA:11768]
  Cofactors: Mg(2+)
  Function: Catalyzes the transfer of the phosphoribosyl group of 5-phosphorylribose-1-pyrophosphate (PRPP) to anthranilate to yield N-(5'-phosphoribosyl)-anthranilate (PRA).
  Evidence for the pathway: by sequence model
Step 3 of 5: N-(5'-phosphoribosyl)anthranilate isomerase, gene trpF (PD_0611), UniProt Q87DS0, EC 5.3.1.24
  N-(5-phospho-beta-D-ribosyl)anthranilate = 1-(2-carboxyphenylamino)-1-deoxy-D-ribulose 5-phosphate [RHEA:21540]
  Evidence for the pathway: by sequence model
Step 4 of 5: Indole-3-glycerol phosphate synthase, gene trpC (PD_0173), UniProt Q87EX2, EC 4.1.1.48
  1-(2-carboxyphenylamino)-1-deoxy-D-ribulose 5-phosphate + H(+) = (1S,2R)-1-C-(indol-3-yl)glycerol 3-phosphate + CO2 + H2O [RHEA:23476]
  Evidence for the pathway: by sequence model
Step 5 of 5: Tryptophan synthase alpha chain, gene trpA (PD_0613), UniProt Q87DR8, EC 4.2.1.20
  (1S,2R)-1-C-(indol-3-yl)glycerol 3-phosphate + L-serine = D-glyceraldehyde 3-phosphate + L-tryptophan + H2O [RHEA:10532]
  Evidence for the pathway: by sequence model
Step 5 of 5: Tryptophan synthase beta chain, gene trpB (PD_0612), UniProt Q87DR9, EC 4.2.1.20
  (1S,2R)-1-C-(indol-3-yl)glycerol 3-phosphate + L-serine = D-glyceraldehyde 3-phosphate + L-tryptophan + H2O [RHEA:10532]
  Cofactors: pyridoxal 5'-phosphate
  Evidence for the pathway: by sequence model

Pathway: L-tryptophan biosynthesis (amino-acid biosynthesis) in Xylella fastidiosa (strain Temecula1 / ATCC 700964).
